Organism: Bacillus subtilis 168
Source: SubtiWiki

Genes in order:
1. treP (BSU_07800): trehalose-specific PTS permease, EIIBC component
2. treA (BSU_07810): phospho-alpha-glucosidase
3. treR (BSU_07820): transcription repressor (GntR family)

Repressed by: ccpA, treR
Activated by: phoP
Sigma factor: sigA

Operon: treP to treR operon
